REC8 (REC8 homolog (yeast))
Signalling relations curated in SPIKE. Organism: Homo sapiens.

- Member of: Cohesin (myotic) (complex); Cohesin Complex (complex)
- Upstream: AURKB inhibits (-) REC8 by phosphorylation. The socond reference IS FROM C.eleganc [Gim?nez-Abi?n 2004, PMID 15242616] [Rogers 2002, PMID 11940606]